SMAD2: innate immunity interactions
Curated in InnateDB. Organism: Homo sapiens.

- ATAD3B interacts with SMAD2 (physical association). tandem affinity purification, keratinocyte, keratinocyte cell line, PMID 18729074; affinity chromatography technology, PMID 18729074
- BUB3 interacts with SMAD2 (physical association). tandem affinity purification, keratinocyte, keratinocyte cell line, PMID 18729074; affinity chromatography technology, PMID 18729074
- C1orf116 interacts with SMAD2 (physical association). tandem affinity purification, keratinocyte, keratinocyte cell line, PMID 18729074; affinity chromatography technology, PMID 18729074
- CAD interacts with SMAD2 (physical association). tandem affinity purification, keratinocyte, keratinocyte cell line, PMID 18729074; affinity chromatography technology, PMID 18729074
- CCT6A interacts with SMAD2 (physical association). tandem affinity purification, keratinocyte, keratinocyte cell line, PMID 18729074; affinity chromatography technology, PMID 18729074
- CPSF7 interacts with SMAD2 (physical association). tandem affinity purification, keratinocyte, keratinocyte cell line, PMID 18729074; affinity chromatography technology, PMID 18729074
- CSNK1D interacts with SMAD2 (physical association). tandem affinity purification, keratinocyte, keratinocyte cell line, PMID 18729074; affinity chromatography technology, PMID 18729074; affinity chromatography technology, PMID 19139564
- CTNNB1 interacts with SMAD2 (physical association). anti bait coimmunoprecipitation, pulmonary artery smooth muscle cell line, PMID 18952601; affinity chromatography technology, PMID 20571128; affinity chromatography technology, PMID 12000714
- Complex of 3 interactors (physical association). anti tag coimmunoprecipitation, epithelial cell, lung, PMID 15066998
- Complex of 3 interactors (physical association). anti tag coimmunoprecipitation, fibroblast, kidney cell line, PMID 8980228
- Complex of 3 interactors (physical association). anti tag coimmunoprecipitation, fibroblast, kidney cell line, PMID 9346908
- DDX3Y interacts with SMAD2 (physical association). tandem affinity purification, keratinocyte, keratinocyte cell line, PMID 18729074; affinity chromatography technology, PMID 18729074
- EPB41L5 interacts with SMAD2 (physical association). tandem affinity purification, keratinocyte, keratinocyte cell line, PMID 18729074; affinity chromatography technology, PMID 18729074
- ERBB2IP physically interacts with SMAD2 (physical interaction). anti tag coimmunoprecipitation, kidney cell line, PMID 17591701; gst pull down, PMID 17591701; coimmunoprecipitation, keratinocyte, keratinocyte cell line, PMID 17591701; pull down, PMID 12650946; pull down, PMID 17591701
- FAM83G interacts with SMAD2 (physical association). tandem affinity purification, keratinocyte, keratinocyte cell line, PMID 18729074; affinity chromatography technology, PMID 18729074
- FHL2 physically interacts with SMAD2 (physical interaction). pull down, PMID 19139564
- ITGB4 interacts with SMAD2 (physical association). tandem affinity purification, keratinocyte, keratinocyte cell line, PMID 18729074; affinity chromatography technology, PMID 18729074
- KLF5 interacts with SMAD2 (physical association). tandem affinity purification, keratinocyte, keratinocyte cell line, PMID 18729074; affinity chromatography technology, PMID 18729074; affinity chromatography technology, PMID 19419955
- OPA1 interacts with SMAD2 (physical association). tandem affinity purification, keratinocyte, keratinocyte cell line, PMID 18729074; affinity chromatography technology, PMID 18729074
- PRDM16 interacts with SMAD2 (physical association). anti tag coimmunoprecipitation, fibroblast, kidney, PMID 20661427; affinity chromatography technology, PMID 19049980
- PSPC1 interacts with SMAD2 (physical association). tandem affinity purification, keratinocyte, keratinocyte cell line, PMID 18729074; affinity chromatography technology, PMID 18729074
- SH2D2A interacts with SMAD2 (physical association). two hybrid, PMID 16806069; pull down, fibroblast, kidney, PMID 16806069; affinity chromatography technology, PMID 16806069
- SKI interacts with SMAD2 (physical association). anti tag coimmunoprecipitation, epithelial cell, embryonic kidney cell line, PMID 12764135; tandem affinity purification, epithelial cell, cervical cancer cell line, PMID 19032343; tandem affinity purification, keratinocyte, keratinocyte cell line, PMID 18729074; affinity chromatography technology, PMID 19032343; affinity chromatography technology, PMID 14699069; affinity chromatography technology, PMID 20959473; affinity chromatography technology, PMID 21149449; affinity chromatography technology, PMID 10485843; affinity chromatography technology, PMID 18729074; affinity chromatography technology, PMID 12764135
- SMAD2 interacts with COL1A1 (transcriptional regulation; COL1A1 dna). nucleic acid uv cross-linking assay, stellate cell, hepatic stellate cell line, PMID 19558215
- SMAD2 interacts with DCAF7 (physical association). tandem affinity purification, keratinocyte, keratinocyte cell line, PMID 18729074; affinity chromatography technology, PMID 18729074
- SMAD2 interacts with DGKA (physical association). tandem affinity purification, keratinocyte, keratinocyte cell line, PMID 18729074; affinity chromatography technology, PMID 18729074
- SMAD2 interacts with DHX8 (physical association). tandem affinity purification, keratinocyte, keratinocyte cell line, PMID 18729074; affinity chromatography technology, PMID 18729074
- SMAD2 interacts with DNAJA2 (physical association). tandem affinity purification, keratinocyte, keratinocyte cell line, PMID 18729074; affinity chromatography technology, PMID 18729074
- SMAD2 interacts with DOCK9 (physical association). anti tag coimmunoprecipitation, epithelial cell, embryonic kidney cell line, PMID 18729074; tandem affinity purification, keratinocyte, keratinocyte cell line, PMID 18729074; affinity chromatography technology, PMID 18729074
- SMAD2 interacts with ELAC2 (physical association). anti tag coimmunoprecipitation, fibroblast, kidney, PMID 16636667; pull down, fibroblast, kidney, PMID 16636667; affinity chromatography technology, PMID 16636667
- SMAD2 interacts with ELAVL1 (physical association; SMAD2 rna). anti bait coimmunoprecipitation, epithelial cell, cervical cancer cell line, PMID 19322201
- SMAD2 interacts with ERBB2IP (physical association). tandem affinity purification, keratinocyte, keratinocyte cell line, PMID 18729074; affinity chromatography technology, PMID 18003620; affinity chromatography technology, PMID 17591701; affinity chromatography technology, PMID 18729074
- SMAD2 interacts with FHL1 (physical association). anti tag coimmunoprecipitation, epithelial cell, embryonic kidney cell line, PMID 19139564; affinity chromatography technology, PMID 19139564
- SMAD2 interacts with FHL2 (physical association). anti tag coimmunoprecipitation, epithelial cell, embryonic kidney cell line, PMID 19139564; affinity chromatography technology, PMID 19139564
- SMAD2 interacts with FHL3 (physical association). anti tag coimmunoprecipitation, epithelial cell, embryonic kidney cell line, PMID 19139564; affinity chromatography technology, PMID 19139564
- SMAD2 interacts with Fshb (physical association; Fshb dna). electrophoretic mobility supershift assay, fibroblast, kidney, PMID 16461939
- SMAD2 interacts with GSK3B (physical association). anti bait coimmunoprecipitation, pulmonary artery smooth muscle cell line, PMID 18952601
- SMAD2 interacts with IRF3 (physical association). anti tag coimmunoprecipitation, fibroblast, kidney, PMID 14729983; affinity chromatography technology, PMID 14729983
- SMAD2 interacts with IRF7 (physical association; IRF7 dna). anti tag coimmunoprecipitation, fibroblast, kidney, PMID 14729983; affinity chromatography technology, PMID 14729983
- SMAD2 interacts with IRX1 (physical association). anti bait coimmunoprecipitation, head and neck squamous cell carcinoma cell line, PMID 19934318
- SMAD2 interacts with IRX1 (transcriptional regulation). chromatin immunoprecipitation assay, head and neck squamous cell carcinoma cell line, PMID 19934318
- SMAD2 interacts with LEMD3 (physical association). tandem affinity purification, keratinocyte, keratinocyte cell line, PMID 18729074; affinity chromatography technology, PMID 18729074
- SMAD2 interacts with MFN2 (physical association). tandem affinity purification, keratinocyte, keratinocyte cell line, PMID 18729074
- SMAD2 interacts with MIR141 (transcriptional regulation; MIR141 rna, SMAD2 rna). enzymatic study, anaplastic thyroid cancer cell, PMID 20498632
- SMAD2 interacts with MIR200C (transcriptional regulation; MIR200C rna, SMAD2 rna). enzymatic study, anaplastic thyroid cancer cell, PMID 20498632
- SMAD2 interacts with MIR30E (transcriptional regulation; SMAD2 rna). enzymatic study, anaplastic thyroid cancer cell, PMID 20498632
- SMAD2 interacts with MTCH1 (physical association). tandem affinity purification, keratinocyte, keratinocyte cell line, PMID 18729074
- SMAD2 interacts with NOTCH4 (physical association). anti tag coimmunoprecipitation, epithelial cell, kidney cell line, PMID 16007227; affinity chromatography technology, PMID 16007227
- SMAD2 interacts with PCID2 (physical association). tandem affinity purification, keratinocyte, keratinocyte cell line, PMID 18729074; affinity chromatography technology, PMID 18729074
- SMAD2 interacts with PIN1 (physical association). pull down, keratinocyte, keratinocyte cell line, PMID 19920136; affinity chromatography technology, PMID 19122240; affinity chromatography technology, PMID 19920136
- SMAD2 interacts with RIN1 (physical association). tandem affinity purification, keratinocyte, keratinocyte cell line, PMID 18729074; affinity chromatography technology, PMID 18729074
- SMAD2 interacts with S100A4 (physical association). pull down, epithelial cell, embryonic kidney cell line, PMID 20070253; affinity chromatography technology, PMID 20070253
- SMAD2 interacts with SIK3 (physical association). tandem affinity purification, keratinocyte, keratinocyte cell line, PMID 18729074; affinity chromatography technology, PMID 18729074
- SMAD2 interacts with SKIL (physical association). two hybrid, PMID 15231748; anti tag coimmunoprecipitation, epithelial cell, embryonic kidney cell line, PMID 12764135; tandem affinity purification, keratinocyte, keratinocyte cell line, PMID 18729074; affinity chromatography technology, PMID 16959829; affinity chromatography technology, PMID 11691834; affinity chromatography technology, PMID 12426322; affinity chromatography technology, PMID 10531062; affinity chromatography technology, PMID 18729074; affinity chromatography technology, PMID 12764135; affinity chromatography technology, PMID 25059663
- SMAD2 interacts with SLC25A3 (physical association). tandem affinity purification, keratinocyte, keratinocyte cell line, PMID 18729074; affinity chromatography technology, PMID 18729074
- SMAD2 interacts with SLC25A5 (physical association). tandem affinity purification, keratinocyte, keratinocyte cell line, PMID 18729074; affinity chromatography technology, PMID 18729074
- SMAD2 interacts with SLC25A6 (physical association). tandem affinity purification, keratinocyte, keratinocyte cell line, PMID 18729074; affinity chromatography technology, PMID 18729074
- SMAD2 interacts with SMAD1 (physical association). tandem affinity purification, keratinocyte, keratinocyte cell line, PMID 18729074; affinity chromatography technology, PMID 18729074
- SMAD2 interacts with SMAD3 (physical association). tandem affinity purification, keratinocyte, keratinocyte cell line, PMID 18729074; affinity chromatography technology, PMID 12700238; affinity chromatography technology, PMID 9311995; affinity chromatography technology, PMID 18729074; affinity chromatography technology, PMID 12543979
- SMAD2 interacts with SMAD4 (physical association). anti tag coimmunoprecipitation, kidney cell line, PMID 17591701; pull down, PMID 12732634; pull down, PMID 15817471; two hybrid, PMID 9288972; pull down, PMID 12419246; pull down, PMID 11274206; coimmunoprecipitation, PMID 9311995; x-ray crystallography, PMID 15350224; two hybrid, PMID 15231748; pull down, PMID 17591701; pull down, PMID 17283070; pull down, PMID 15350224; two hybrid, PMID 9111321; two hybrid, PMID 21988832; pull down, PMID 24157709; coimmunoprecipitation, PMID 15761153
- SMAD2 interacts with SMAD4 (physical association). two hybrid, PMID 15231748; anti bait coimmunoprecipitation, PMID 18511908; coimmunoprecipitation, mesangial cell, renal cortex, PMID 15613484; anti bait coimmunoprecipitation, epithelial cell, hepatoma cell, PMID 17272273; anti tag coimmunoprecipitation, keratinocyte, keratinocyte cell line, PMID 18729074; tandem affinity purification, keratinocyte, keratinocyte cell line, PMID 18729074; affinity chromatography technology, PMID 12808092; affinity chromatography technology, PMID 12167862; affinity chromatography technology, PMID 10531362; affinity chromatography technology, PMID 12794086; affinity chromatography technology, PMID 18783722; affinity chromatography technology, PMID 11102446; affinity chromatography technology, PMID 11114293; affinity chromatography technology, PMID 9892009; affinity chromatography technology, PMID 10781087; affinity chromatography technology, PMID 10199400; affinity chromatography technology, PMID 12419246; affinity chromatography technology, PMID 11264182; affinity chromatography technology, PMID 16751102; affinity chromatography technology, PMID 10878024; affinity chromatography technology, PMID 10085121; affinity chromatography technology, PMID 19135894; affinity chromatography technology, PMID 11027280; affinity chromatography technology, PMID 9311995; coimmunoprecipitation, PMID 12167862; affinity chromatography technology, PMID 19917253; affinity chromatography technology, PMID 12621041; affinity chromatography technology, PMID 15761153; affinity chromatography technology, PMID 18729074; affinity chromatography technology, PMID 15922743; affinity chromatography technology, PMID 16916642; affinity chromatography technology, PMID 21532621; affinity chromatography technology, PMID 15467747; affinity chromatography technology, PMID 15350224; affinity chromatography technology, PMID 12543979; proximity ligation assay, PMID 22442258; affinity chromatography technology, PMID 19139564; affinity chromatography technology, PMID 23788427
- SMAD2 interacts with SQRDL (physical association). tandem affinity purification, keratinocyte, keratinocyte cell line, PMID 18729074; affinity chromatography technology, PMID 18729074
- SMAD2 interacts with SQSTM1 (physical association). luminescence based mammalian interactome mapping, kidney cell line, PMID 15761153; coimmunoprecipitation, PMID 15761153
- SMAD2 interacts with STAMBPL1 (physical association). anti tag coimmunoprecipitation, epithelial cell, embryonic fibroblast cell line, PMID 14728725
- SMAD2 interacts with TCF4 (physical association). anti bait coimmunoprecipitation, epithelial cell, breast adenocarcinoma cell line, PMID 18595660
- SMAD2 interacts with TGFBR1 (phosphorylation reaction). in-gel kinase assay, fibroblast, kidney cell line, PMID 8980228
- SMAD2 interacts with VEGFA (physical association; VEGFA dna). chromatin immunoprecipitation assay, pulmonary artery smooth muscle cell line, PMID 18952601
- SMAD2 interacts with WRNIP1 (physical association). tandem affinity purification, keratinocyte, keratinocyte cell line, PMID 18729074; affinity chromatography technology, PMID 18729074
- SMAD2 interacts with WWP1 (physical association). anti tag coimmunoprecipitation, kidney cell line, PMID 15946939; affinity chromatography technology, PMID 15221015; affinity chromatography technology, PMID 15359284
- SMAD2 interacts with ZFYVE9 (physical association). two hybrid, PMID 15231748; anti bait coimmunoprecipitation, PMID 18511908; coimmunoprecipitation, mesangial cell, renal cortex, PMID 15613484; anti tag coimmunoprecipitation, epithelial cell, embryonic kidney cell line, PMID 17272273; tandem affinity purification, keratinocyte, keratinocyte cell line, PMID 18729074; affinity chromatography technology, PMID 15356634; affinity chromatography technology, PMID 18511908; affinity chromatography technology, PMID 9865696; affinity chromatography technology, PMID 11094085; affinity chromatography technology, PMID 18729074; affinity chromatography technology, PMID 16916642; affinity chromatography technology, PMID 23687300
- SMAD2 physically associates with SMAD2 (physical association). tandem affinity purification, keratinocyte, keratinocyte cell line, PMID 18729074; affinity chromatography technology, PMID 12700238; affinity chromatography technology, PMID 10085121
- SMAD2 physically interacts with FHL1 (physical interaction). pull down, PMID 19139564
- SMAD2 physically interacts with FHL3 (physical interaction). pull down, PMID 19139564
- SMAD5 interacts with SMAD2 (physical association). tandem affinity purification, keratinocyte, keratinocyte cell line, PMID 18729074; affinity chromatography technology, PMID 18729074
- SMURF2 interacts with SMAD2 (physical association). two hybrid, PMID 15231748; tandem affinity purification, keratinocyte, keratinocyte cell line, PMID 18729074; affinity chromatography technology, PMID 15221015; affinity chromatography technology, PMID 11389444; affinity chromatography technology, PMID 19122240; affinity chromatography technology, PMID 11158580; affinity chromatography technology, PMID 19620243; affinity chromatography technology, PMID 18729074; peptide array, PMID 22045334
- TGFBR1 interacts with SMAD2 (physical association). anti tag coimmunoprecipitation, fibroblast, kidney cell line, PMID 9346908; anti tag coimmunoprecipitation, PMID 18511908; affinity chromatography technology, PMID 18511908; affinity chromatography technology, PMID 15350225; affinity chromatography technology, PMID 12543979; affinity chromatography technology, PMID 19139564; affinity chromatography technology, PMID 23687300
- U2AF2 interacts with SMAD2 (physical association). tandem affinity purification, keratinocyte, keratinocyte cell line, PMID 18729074; affinity chromatography technology, PMID 18729074
- WWP2 interacts with SMAD2 (physical association). tandem affinity purification, keratinocyte, keratinocyte cell line, PMID 18729074; affinity chromatography technology, PMID 21258410; affinity chromatography technology, PMID 18729074
- YY1 interacts with SMAD2 (physical association). tandem affinity purification, keratinocyte, keratinocyte cell line, PMID 18729074; affinity chromatography technology, PMID 18729074